Pathway figure: Schematic figure summarizing the HIF pathway and the transcriptional regulation by HIF of genes related to angiogenesis, metabolism, survival/proliferation, metastasis, stemness, and the ECM
Paper: Molecular and Functional Imaging Insights Into the Role of Hypoxia in Cancer Aggression. Samata Kakkad, et al. Cancer Metastasis Rev. ;38(1-2):51-64. PMC6625878, F1
Text mining of the figure suggests these Homo sapiens genes: VHL, PGF, ANGPT1, FGF3, VEGFA, HK1, PGK1, PKM, LDHA, PFKL, IGF2, CCNG2, EPO, ADM, TGFA, NOTCH1, CXCR4, CD44, NANOG, ABCG2
Text mining of the figure suggests these Mus musculus genes: Vhl, oh, Hif1a, Pgf, Angpt1, Fgf3, Vegfa, Hk1, Pgk1, Pkm, Ldha, Pfkl, Igf2, Ccng2, Epo, Adm, Tgfa, Notch1, Cxcr4, Cd44, Nanog, Abcg2

Caption: Schematic figure summarizing the HIF pathway and the transcriptional regulation by HIF of genes related to angiogenesis, metabolism, survival/proliferation, metastasis, stemness, and the ECM. Top right: Box and line diagram representing the domain structure of HIF-1α (above) and HIF-1β (below) proteins. Oxygen sensing is achieved by hydroxylation of proline residues present in the oxygen dependent degradation (ODD) domain of the HIF-1α protein. Further recruitment of VHL and ubiquitin proteins to the hydroxylated protein results in the proteosomal degradation of HIF-1α under normoxia. The schematic on the left shows the transcriptional activity of HIF in response to hypoxia resulting in the activation of proteins that actively play a role in tumor progression.ANGPT1/2/4: angiopoietin-1/2/4; FGF3: fibroblast growth factor receptor 3; PGF: placental growth factor; TGF-β 1/3: transforming growth factor beta 1/3; VEGFA: vascular endothelial growth factor A; VEGFR1: vascular endothelial growth factor receptor 1ALDA: aldolase A; GLUT1/3: glucose transporter 1/3; HK1/2: hexokinase1/2; LDHA: lactate dehydrogenase A; PFKL: 6-phosphofructokinase, liver type; PGK1: phosphoglycerate kinase 1; PKM: pyruvate kinase muscle isozymeADM: adrenomedullin; CCNG2: cyclin G2; EPO: erythropoietin; IGF2: insulin like growth factor 2; NOTCH1: notch homolog 1; TGF-α: transforming growth factor alphaAMF: autocrine motility factor; CXCR4: fibronectin, MMPs: matrix metalloproteinases; uPAR: urokinase plasminogen receptorCD44: cluster of differentiation 44; ABCG2: ATP binding cassette sub-family G member 2; Oct3/4: octamer-binding transcription factor 4
